# Fludeoxyglucose F 18 (USP)
KEGG drug D01843
Also called: Fludeoxyglucose (18F) (JAN/INN); 18DG

Properties:
* Formula: C6H11FO5
* Exact mass: 181.0616
* Mol weight: 182.15

Efficacy:
* Diagnostic aid, Radioactive agent

Interactions:
* DDI search

Products:
* FLUDEOXYGLUCOSE F 18 (Decatur Memorial Hospital), FLUDEOXYGLUCOSE F 18 (Hot Shots NM), FLUDEOXYGLUCOSE F 18 (NCM-USA Bronx LLC), FLUDEOXYGLUCOSE F 18 (NukeMed), FLUDEOXYGLUCOSE F 18 (The University of Utah DBA Cyclotron Radiochemistry Lab / Huntsman Cancer Institute), FLUDEOXYGLUCOSE F 18 (University of California), FLUDEOXYGLUCOSE F 18 (Washington University School of Medicine), FLUDEOXYGLUCOSE F 18 (Northland Nuclear Medicine), FLUDEOXYGLUCOSE F-18 (BRIGHAM AND WOMEN`S HOSPITAL), FLUDEOXYGLUCOSE F-18 (Barbara Ann Karmanos Cancer Hospital), FLUDEOXYGLUCOSE (Biomedical Research Foundation of Northwest Louisiana), FLUDEOXYGLUCOSE F18 (Biomedical Research Foundation of Northwest Louisiana), FLUDEOXYGLUCOSE F-18 (Cardinal Health 414), FLUDEOXYGLUCOSE F 18 (Hamamatsu/Queen's PET Imaging Center), FLUDEOXYGLUCOSE F 18 (JUBILANT DRAX IMAGE RADIOPHARMACIES), FLUDEOXYGLUCOSE F 18 (Kettering Medical Center), FLUDEOXYGLUCOSE F-18 (Lantheus Medical Imaging), FLUDEOXYGLUCOSE F 18 (Massachusetts General Hospital), FLUDEOXYGLUCOSE F 18 (Mayo Clinic), FLUDEOXYGLUCOSE F 18 (SOFIE), FLUDEOXYGLUCOSE F-18 (Shertech Laboratories), FLUDEOXYGLUCOSE F-18 (Trustees of the University of Pennsylvania), FLUDEOXYGLUCOSE F 18 (UIHC-P E T IMAGING CENTER), FLUDEOXYGLUCOSE F-18 (University of Texas Southwestern Medical Center), FLUDEOXYGLUCOSE (3D Imaging Drug Design and Development LLC), FLUDEOXYGLUCOSE F18 (Essential Isotopes LLC), FLUDEOXYGLUCOSE (Kreitchman PET Center), FLUDEOXYGLUCOSE (MIPS Cyclotron & Radiochemistry Facility), FLUDEOXYGLUCOSE F18 (Memorial Sloan Kettering Cancer Center), FLUDEOXYGLUCOSE (SOFIE Co. dba SOFIE), FLUDEOXYGLUCOSE F18 (The Methodist Hospital Research Institute), FLUDEOXYGLUCOSE (The Regents of the University of Michigan), FLUDEOXYGLUCOSE (The University of Texas MD Anderson Cancer Center), FLUDEOXYGLUCOSE F18 (UCSF Radiopharmaceutical Facility)

Classification:
* Anatomical Therapeutic Chemical (ATC) classification > V VARIOUS > V09 DIAGNOSTIC RADIOPHARMACEUTICALS > V09I TUMOUR DETECTION > V09IX Other diagnostic radiopharmaceuticals for tumour detection > V09IX04 Fludeoxyglucose (18F)
* Therapeutic category of drugs in Japan > 4  Agents affecting cellular function > 43  Radioactive drugs > 430  Radioactive drugs > 4300  Radioactive drugs
* New drug approvals in Japan [br08318.html] > Drugs with new active ingredients

Comment:
* Therapeutic category: 4300
* ATC code: V09IX04
* Product: D01843<JP/US>

Cross-references:
* CAS: 105851-17-0
* PubChem: 7848905
* ChEBI: 31617
* LigandBox: D01843
* NIKKAJI: J227.716F
